Csnk1a1 (MGI:MGI:1934950)
Organism: Mus musculus
Type: Gene Ontology causal activity model

Annotated activities:
- Csnk1a1 acts causally upstream of or within cell morphogenesis [genetic interaction: PMID 17686994]
Other statements:
- Csnk1a1 (part of ribonucleoprotein complex) [direct assay: PMID 21709260]